Pathway figure: Transcription Factors CREBH, PPARa, and FOXO1 as Critical Hepatic Mediators of Diet-Induced Metabolic Dysregulation
Paper: The Transcription Factors CREBH, PPARa, and FOXO1 as Critical Hepatic Mediators of Diet-Induced Metabolic Dysregulation. Zhao Yang, et al. J Nutr Biochem. ;95:108633-108633. PMC8355060, F2
Automatic matches of the figure's words to Homo sapiens gene names (unchecked): MAPK1, MAPK3, MAPK11, MAPK12, MAPK13, MAPK14, MAPK8, MAPK9, MAPK10, EPHB2, GSK3B, PIK3CA, PIK3CB, PIK3CD, PIK3CG, PIK3R3, PIK3R4, PIK3R5, PIK3R6, PIK3R1, PIK3R2, PPARA, PRRT2, PRKCA, PRKCB, PRKCD, PRKCE, PRKCG, PRKCH, PRKCI, PRKCQ, PRKCZ, PRKD3, PRKAR1A, PRKAR1B, PRKAR2A, PRKAR2B, PRKACA, PRKACB, PRKACG

Caption: Overview of PPARα activation and regulation. PPARα activity is mediated by intra/extra-cellular metabolic signaling. Fasting induces elevation of fatty acids, the insulin signaling pathway, elevation of blood glucose, and glucagon which may stimulate expression and/or activity of PPARα under physiological metabolic conditions leading to increased lipid consumption.
